Graphical summary: DNA repair proteins such as DNA-PKcs can be targeted to improve outcomes for patients with ovarian cancer
Preventing Damage Limitation: Targeting DNA-PKcs and DNA Double-Strand Break Repair Pathways for Ovarian Cancer Therapy. Daniela A. Dungl, et al. Front Oncol. 2015;5:240. PMC4620694, F1

Graphical summary: DNA repair proteins such as DNA-PKcs can be targeted to improve outcomes for patients with ovarian cancer. Ovarian cancers with defects in the homologous recombination (HR) pathway are initially sensitive to platinum treatment, and also respond to Olaparib that targets the base excision repair pathway protein PARP. For the majority of cases, which are HR proficient, platinum-based chemotherapy is still utilized but resistance is likely. For patients with platinum-resistant disease, inhibition of DNA-PKcs, a key component of the non-homologous end joining pathway, represents a targeted approach to prevent the pro-survival AKT and anti-apoptotic signaling associated with resistance.

Candidate Homo sapiens genes, from OCR of the figure and alias matching: PARP1, PARP2, BRCA1, EMSY, FANCF, RAD51, BAD
